CLEC12A
Organism: Homo sapiens

Complexes listed under this subunit:
- CLEC12A x2 [PDB; PDB:8w9j, PDB:8w8t, PDB:8jah]